Cell Envelope Biosynthesis in Geobacter metallireducens GS-15
Subsystem of iAF987, a genome-scale metabolic model of Geobacter metallireducens GS-15. It holds 119 reactions and 48 genes.

1. D-alanine-D-alanine ligase (reversible), EC 6.3.2.4
   2 D-Alanine + ATP → ADP + D-Alanyl-D-alanine + H+ + Phosphate  (cytosol)
   Genes: ddl/ftsQ [Gmet_0415]

2. UDP-N-acetylmuramoyl-L-alanyl-D-glutamyl-meso-2,6-diaminopimeloyl-D-alanyl-D-alanine synthetase, EC 6.3.2.10
   D-Alanyl-D-alanine + ATP + UDP-N-acetylmuramoyl-L-alanyl-D-gamma-glutamyl-meso-2,6-diaminopimelate → ADP + H+ + Phosphate + UDP-N-acetylmuramoyl-L-alanyl-D-glutamyl-meso-2,6-diaminopimeloyl-D-alanyl-D-alanine  (cytosol)
   Genes: murF [Gmet_0408]

3. Phospho-N-acetylmuramoyl-pentapeptide-transferase (meso-2,6-diaminopimelate), EC 2.7.8.13
   Undecaprenyl phosphate + UDP-N-acetylmuramoyl-L-alanyl-D-glutamyl-meso-2,6-diaminopimeloyl-D-alanyl-D-alanine → Undecaprenyl-diphospho-N-acetylmuramoyl-L-alanyl-D-glutamyl-meso-2,6-diaminopimeloyl-D-alanyl-D-alanine + UMP  (cytosol)
   Genes: mraY [Gmet_0409]

4. UDP-N-acetylglucosamine-N-acetylmuramyl-(pentapeptide)pyrophosphoryl-undecaprenol N-acetylglucosamine transferase, EC 2.4.1.227
   UDP-N-acetyl-D-glucosamine + Undecaprenyl-diphospho-N-acetylmuramoyl-L-alanyl-D-glutamyl-meso-2,6-diaminopimeloyl-D-alanyl-D-alanine → H+ + Undecaprenyl-diphospho-N-acetylmuramoyl-(N-acetylglucosamine)-L-ala-D-glu-meso-2,6-diaminopimeloyl-D-ala-D-ala + UDP  (cytosol)
   Genes: murG [Gmet_0412]

5. Fatty acid (dodecanoate) transport via facilitated irreversible diffusion (extracellular to periplasm)
   Dodecanoate (n-C12:0) [extracellular space] → Dodecanoate (n-C12:0) [periplasm]
   Genes: Gmet_1535

6. Glutamate racemase, EC 5.1.1.3
   D-Glutamate ⇌ L-Glutamate  (cytosol)
   Genes: murI [Gmet_0547]

7. Glucosamine-1-phosphate N-acetyltransferase, EC 2.3.1.4, 2.3.1.157
   Acetyl-CoA + D-Glucosamine 1-phosphate → N-Acetyl-D-glucosamine 1-phosphate + CoA + H+  (cytosol)
   Genes: glmU [Gmet_0103]

8. UDP-N-acetylglucosamine diphosphorylase, EC 2.7.7.23
   N-Acetyl-D-glucosamine 1-phosphate + H+ + UTP → Diphosphate + UDP-N-acetyl-D-glucosamine  (cytosol)
   Genes: glmU [Gmet_0103]

9. UDP-N-acetylglucosamine:undecaprenylphosphate N-acetylglucosamine -1-phosphate transferase
   UDP-N-acetyl-D-glucosamine + Undecaprenyl phosphate → UMP + Undecaprenyl diphospho N-acetyl-glucosamine  (cytosol)
   Genes: Gmet_1505 or Gmet_2161

10. UDP-N-acetylglucosamine 2-epimerase, EC 5.1.3.14
   UDP-N-acetyl-D-glucosamine ⇌ UDP-N-acetyl-D-mannosamine  (cytosol)
   Genes: Gmet_1489 or Gmet_1504

11. UDP-N-acetyl-D-mannosamine oxidoreductase, EC 1.1.1.336
   H2O + 2 NAD+ + UDP-N-acetyl-D-mannosamine → 3 H+ + 2 NADH + UDP-N-acetyl-D-mannosaminouronate  (cytosol)
   Genes: capL [Gmet_1994]

12. UDP-N-acetylglucosamine 1-carboxyvinyltransferase, EC 2.5.1.7
   Phosphoenolpyruvate + UDP-N-acetyl-D-glucosamine → Phosphate + UDP-N-acetyl-3-O-(1-carboxyvinyl)-D-glucosamine  (cytosol)
   Genes: murA [Gmet_0382]

13. UDP-N-acetylenolpyruvoylglucosamine reductase, EC 1.3.1.98
   H+ + NADPH + UDP-N-acetyl-3-O-(1-carboxyvinyl)-D-glucosamine → NADP+ + UDP-N-acetylmuramate  (cytosol)
   Genes: murB [Gmet_0414]

14. UDP-N-acetylmuramoyl-L-alanine synthetase, EC 6.3.2.8
   L-Alanine + ATP + UDP-N-acetylmuramate → ADP + H+ + Phosphate + UDP-N-acetylmuramoyl-L-alanine  (cytosol)
   Genes: murC [Gmet_0413]

15. UDP-N-acetylmuramoyl-L-alanyl-D-glutamate synthetase, EC 6.3.2.9
   ATP + D-Glutamate + UDP-N-acetylmuramoyl-L-alanine → ADP + H+ + Phosphate + UDP-N-acetylmuramoyl-L-alanyl-D-glutamate  (cytosol)
   Genes: murD [Gmet_0410]

16. UDP-N-acetylmuramoyl-L-alanyl-D-glutamyl-meso-2,6-diaminopimelate synthetase, EC 6.3.2.13
   Meso-2,6-Diaminoheptanedioate + ATP + UDP-N-acetylmuramoyl-L-alanyl-D-glutamate → ADP + H+ + Phosphate + UDP-N-acetylmuramoyl-L-alanyl-D-gamma-glutamyl-meso-2,6-diaminopimelate  (cytosol)
   Genes: murE [Gmet_0407]

17. Glucose-1-phosphate thymidylyltransferase, EC 2.7.7.24
   DTTP + D-Glucose 1-phosphate + H+ → DTDPglucose + Diphosphate  (cytosol)
   Genes: rmlA [Gmet_0924]

18. DTDPglucose 4,6-dehydratase, EC 4.2.1.46
   DTDPglucose → DTDP-4-dehydro-6-deoxy-D-glucose + H2O  (cytosol)
   Genes: rmlB [Gmet_2473]

19. DTDP-4-dehydrorhamnose 3,5-epimerase, EC 5.1.3.13
   DTDP-4-dehydro-6-deoxy-D-glucose ⇌ DTDP-4-dehydro-6-deoxy-L-mannose  (cytosol)
   Genes: Gmet_0925

20. DTDP-4-dehydrorhamnose reductase, EC 1.1.1.133
   DTDP-4-dehydro-6-deoxy-L-mannose + H+ + NADPH ⇌ DTDP-L-rhamnose + NADP+  (cytosol)
   Genes: rmlD [Gmet_2472]

21. UTP-glucose-1-phosphate uridylyltransferase (irreversible), EC 2.7.7.9, 2.7.7.64
   D-Glucose 1-phosphate + H+ + UTP ⇌ Diphosphate + UDPglucose  (cytosol)
   Genes: galU [Gmet_1159]

22. UDPglucose 6-dehydrogenase, EC 1.1.1.22
   H2O + 2 NAD+ + UDPglucose → 3 H+ + 2 NADH + UDP-D-glucuronate  (cytosol)
   Genes: ugd [Gmet_1430]

23. Glutamine-fructose-6-phosphate transaminase, EC 2.6.1.16
   D-Fructose 6-phosphate + L-Glutamine → D-Glucosamine 6-phosphate + L-Glutamate  (cytosol)
   Genes: glmS-2 [Gmet_1487] or glmS-1 [Gmet_0104]

24. Phosphoglucosamine mutase, EC 5.4.2.10
   D-Glucosamine 1-phosphate ⇌ D-Glucosamine 6-phosphate  (cytosol)
   Genes: glmM [Gmet_1886]

25. Hexadecanoate transport via facilitated irreversible diffusion (extracellular to periplasm)
   Hexadecanoate (n-C16:0) [extracellular space] → Hexadecanoate (n-C16:0) [periplasm]
   Genes: Gmet_1535

26. Hexadecenoate transport via facilitated irreversible diffusion (extracellular to periplasm)
   Hexadecenoate (n-C16:1) [extracellular space] → Hexadecenoate (n-C16:1) [periplasm]
   Genes: Gmet_1535

27. Mannose 1 phosphate guanylyltransferase, EC 2.7.7.13
   GTP + H+ + D-Mannose 1-phosphate → GDP-D-mannose + Diphosphate  (cytosol)
   Genes: Gmet_3178

28. GDP-D-mannose dehydratase, EC 4.2.1.47
   GDP-D-mannose → GDP-4-dehydro-6-deoxy-D-mannose + H2O  (cytosol)
   Genes: gmd-2 [Gmet_1488] or gmd-1 [Gmet_1311]

29. GDP-4-dehydro-6-deoxy-D-mannose epimerase, EC 5
   GDP-4-dehydro-6-deoxy-D-mannose → GDP-4-oxo-L-fucose  (cytosol)
   Genes: fcl [Gmet_1312]

30. GDP-4-oxo-L-fucose reductase, EC 1.1.1.271
   GDP-4-oxo-L-fucose + H+ + NADPH → GDP-L-fucose + NADP+  (cytosol)
   Genes: fcl [Gmet_1312]

31. Mannose-1-phosphate guanylyltransferase (GDP), EC 2.7.7.22
   GDP + H+ + D-Mannose 1-phosphate → GDP-D-mannose + Phosphate  (cytosol)
   Genes: Gmet_1104

32. Octadecanoate transport via facilitated irreversible diffusion (extracellular to periplasm)
   Octadecanoate (n-C18:0) [extracellular space] → Octadecanoate (n-C18:0) [periplasm]
   Genes: Gmet_1535

33. Octadecenoate (n-C18:1) transport via facilitated irreversible diffusion (extracellular to periplasm)
   Octadecenoate (n-C18:1) [extracellular space] → Octadecenoate (n-C18:1) [periplasm]
   Genes: Gmet_1535

34. Poly glutamate synthesis Reaction
   ATP + D-Glutamate → ADP + Phosphate + Poly-gamma-D-glutamate  (cytosol)
   Genes: Gmet_3529

35. Tetradecanoate transport via facilitated irreversible diffusion (extracellular to periplasm)
   Tetradecanoate (n-C14:0) [extracellular space] → Tetradecanoate (n-C14:0) [periplasm]
   Genes: Gmet_1535

36. Tetradecenoate transport via facilitated irreversible diffusion (extracellular to periplasm)
   Tetradecenoate (n-C14:1) [extracellular space] → Tetradecenoate (n-C14:1) [periplasm]
   Genes: Gmet_1535

37. Undecaprenyl-diphosphatase
   H2O + Undecaprenyl diphosphate → H+ + Phosphate + Undecaprenyl phosphate  (cytosol)
   Genes: uppP [Gmet_3133] or Gmet_0690

38. Undecaprenyl-diphosphatase (periplasm)
   H2O + Undecaprenyl diphosphate → H+ + Phosphate + Undecaprenyl phosphate  (periplasm)
   Genes: Gmet_0690 or uppP [Gmet_3133]

39. 3-hydroxyacyl-[acyl-carrier-protein] dehydratase (n-C10:0), EC 2.3.1.85, 4.2.1.58, 4.2.1.60, 2.3.1.86, 4.2.1.61, 4.2.1.59, 2.3.1.-
   (R)-3-Hydroxydecanoyl-[acyl-carrier protein] → H2O + Trans-Dec-2-enoyl-[acyl-carrier protein]  (cytosol)
   Genes: fabZ-2 [Gmet_2354] or fabZ-1 [Gmet_1697]

40. Enoyl-[acyl-carrier-protein] reductase (NADH) (n-C10:0), EC 2.3.1.-
   H+ + NADH + Trans-Dec-2-enoyl-[acyl-carrier protein] → Decanoyl-ACP (n-C10:0ACP) + NAD+  (cytosol)
   Genes: fabI [Gmet_2558]

41. 3-oxoacyl-[acyl-carrier-protein] synthase (n-C12:0), EC 2.3.1.86
   Decanoyl-ACP (n-C10:0ACP) + H+ + Malonyl-[acyl-carrier protein] → 3-Oxododecanoyl-[acyl-carrier protein] + Acyl carrier protein + CO2  (cytosol)
   Genes: fabF-1 [Gmet_1695] or fabF-2 [Gmet_1603] or fabH-2 [Gmet_1599] or fabH-1 [Gmet_3272]

42. 3-oxoacyl-[acyl-carrier-protein] reductase (n-C12:0), EC 2.3.1.86, 2.3.1.-, 2.3.1.85, 1.1.1.100
   3-Oxododecanoyl-[acyl-carrier protein] + H+ + NADPH ⇌ (R)-3-Hydroxydodecanoyl-[acyl-carrier protein] + NADP+  (cytosol)
   Genes: fabG-1 [Gmet_1694] or fabG-2 [Gmet_1601]

43. 3-hydroxyacyl-[acyl-carrier-protein] dehydratase (n-C12:0), EC 2.3.1.85, 4.2.1.58, 4.2.1.60, 2.3.1.86, 4.2.1.61, 4.2.1.59, 2.3.1.-
   (R)-3-Hydroxydodecanoyl-[acyl-carrier protein] → H2O + Trans-Dodec-2-enoyl-[acyl-carrier protein]  (cytosol)
   Genes: fabZ-2 [Gmet_2354] or fabZ-1 [Gmet_1697]

44. Enoyl-[acyl-carrier-protein] reductase (NADH) (n-C12:0), EC 2.3.1.-
   H+ + NADH + Trans-Dodec-2-enoyl-[acyl-carrier protein] → Dodecanoyl-ACP (n-C12:0ACP) + NAD+  (cytosol)
   Genes: fabI [Gmet_2558]

45. 3-oxoacyl-[acyl-carrier-protein] synthase (n-C14:0), EC 2.3.1.86
   Dodecanoyl-ACP (n-C12:0ACP) + H+ + Malonyl-[acyl-carrier protein] → 3-Oxotetradecanoyl-[acyl-carrier protein] + Acyl carrier protein + CO2  (cytosol)
   Genes: fabF-1 [Gmet_1695] or fabF-2 [Gmet_1603] or fabH-2 [Gmet_1599] or fabH-1 [Gmet_3272]

46. 3-oxoacyl-[acyl-carrier-protein] reductase (n-C14:0), EC 2.3.1.86, 2.3.1.-, 2.3.1.85, 1.1.1.100
   3-Oxotetradecanoyl-[acyl-carrier protein] + H+ + NADPH ⇌ (R)-3-Hydroxytetradecanoyl-[acyl-carrier protein] + NADP+  (cytosol)
   Genes: fabG-1 [Gmet_1694] or fabG-2 [Gmet_1601]

47. 3-hydroxyacyl-[acyl-carrier-protein] dehydratase (n-C14:0), EC 2.3.1.85, 2.3.1.86, 4.2.1.61, 4.2.1.59, 2.3.1.-
   (R)-3-Hydroxytetradecanoyl-[acyl-carrier protein] → H2O + Trans-Tetradec-2-enoyl-[acyl-carrier protein]  (cytosol)
   Genes: fabZ-2 [Gmet_2354] or fabZ-1 [Gmet_1697]

48. Enoyl-[acyl-carrier-protein] reductase (NADH) (n-C14:0), EC 2.3.1.-
   H+ + NADH + Trans-Tetradec-2-enoyl-[acyl-carrier protein] → Myristoyl-ACP (n-C14:0ACP) + NAD+  (cytosol)
   Genes: fabI [Gmet_2558]

49. 3-oxoacyl-[acyl-carrier-protein] synthase (n-C16:0), EC 2.3.1.86
   H+ + Malonyl-[acyl-carrier protein] + Myristoyl-ACP (n-C14:0ACP) → 3-Oxohexadecanoyl-[acyl-carrier protein] + Acyl carrier protein + CO2  (cytosol)
   Genes: fabF-1 [Gmet_1695] or fabF-2 [Gmet_1603] or fabH-2 [Gmet_1599] or fabH-1 [Gmet_3272]

50. 3-oxoacyl-[acyl-carrier-protein] reductase (n-C16:0), EC 2.3.1.86, 2.3.1.-, 2.3.1.85, 1.1.1.100
   3-Oxohexadecanoyl-[acyl-carrier protein] + H+ + NADPH ⇌ R-3-hydroxypalmitoyl-[acyl-carrier protein] + NADP+  (cytosol)
   Genes: fabG-1 [Gmet_1694] or fabG-2 [Gmet_1601]

51. 3-hydroxyacyl-[acyl-carrier-protein] dehydratase (n-C16:0), EC 2.3.1.85, 2.3.1.86, 4.2.1.61, 4.2.1.59, 2.3.1.-
   R-3-hydroxypalmitoyl-[acyl-carrier protein] → H2O + Trans-Hexadec-2-enoyl-[acyl-carrier protein]  (cytosol)
   Genes: fabZ-2 [Gmet_2354] or fabZ-1 [Gmet_1697]

52. Enoyl-[acyl-carrier-protein] reductase (NADH) (n-C16:0), EC 1.3.1.9
   H+ + NADH + Trans-Hexadec-2-enoyl-[acyl-carrier protein] → NAD+ + Palmitoyl-ACP (n-C16:0ACP)  (cytosol)
   Genes: fabI [Gmet_2558]

53. 3-oxoacyl-[acyl-carrier-protein] synthase (n-C18:0), EC 2.3.1.41
   H+ + Malonyl-[acyl-carrier protein] + Palmitoyl-ACP (n-C16:0ACP) → 3-Oxooctadecanoyl-[acyl-carrier protein] + Acyl carrier protein + CO2  (cytosol)
   Genes: fabF-1 [Gmet_1695] or fabF-2 [Gmet_1603] or fabH-2 [Gmet_1599] or fabH-1 [Gmet_3272]

54. 3-oxoacyl-[acyl-carrier-protein] reductase (n-C18:0), EC 1.1.1.100
   3-Oxooctadecanoyl-[acyl-carrier protein] + H+ + NADPH ⇌ (R)-3-Hydroxyoctadecanoyl-[acyl-carrier protein] + NADP+  (cytosol)
   Genes: fabG-1 [Gmet_1694] or fabG-2 [Gmet_1601]

55. 3-hydroxyacyl-[acyl-carrier-protein] dehydratase (n-C18:0), EC 4.2.1.61, 4.2.1.-, 2.3.1.-
   (R)-3-Hydroxyoctadecanoyl-[acyl-carrier protein] → H2O + Trans-octadec-2-enoyl-[acyl-carrier protein]  (cytosol)
   Genes: fabZ-2 [Gmet_2354] or fabZ-1 [Gmet_1697]

56. Enoyl-[acyl-carrier-protein] reductase (NADH) (n-C18:0), EC 1.3.1.9
   H+ + NADH + Trans-octadec-2-enoyl-[acyl-carrier protein] → NAD+ + Octadecanoyl-ACP (n-C18:0ACP)  (cytosol)
   Genes: fabI [Gmet_2558]

57. Enoyl-[acyl-carrier-protein] reductase (NADPH) (n-C18:0), EC 1.3.1.10
   H+ + NADPH + Trans-octadec-2-enoyl-[acyl-carrier protein] → NADP+ + Octadecanoyl-ACP (n-C18:0ACP)  (cytosol)
   Genes: fabI [Gmet_2558]

58. Acyl-[acyl-carrier-protein] synthetase (n-C14:0), EC 6.2.1.20
   Acyl carrier protein + ATP + Tetradecanoate (n-C14:0) → AMP + Myristoyl-ACP (n-C14:0ACP) + Diphosphate  (cytosol)
   Genes: Gmet_0086 or Gmet_1613

59. Fatty-acyl-ACP hydrolase, EC 3.1.2.14
   H2O + Myristoyl-ACP (n-C14:0ACP) → Acyl carrier protein + H+ + Tetradecanoate (n-C14:0)  (cytosol)
   Genes: acpH [Gmet_2389]

60. Acyl-[acyl-carrier-protein] synthetase  (n-C14:1), EC 6.2.1.20
   Acyl carrier protein + ATP + Tetradecenoate (n-C14:1) → AMP + Diphosphate + Cis-tetradec-7-enoyl-[acyl-carrier protein] (n-C14:1)  (cytosol)
   Genes: Gmet_0086 or Gmet_1613

61. 3-oxoacyl-[acyl-carrier-protein] synthase (n-C16:1), EC 2.3.1.41
   H+ + Malonyl-[acyl-carrier protein] + Cis-tetradec-7-enoyl-[acyl-carrier protein] (n-C14:1) → 3-oxo-cis-palm-9-eoyl-[acyl-carrier protein] + Acyl carrier protein + CO2  (cytosol)
   Genes: fabF-1 [Gmet_1695] or fabF-2 [Gmet_1603] or fabH-2 [Gmet_1599] or fabH-1 [Gmet_3272]

62. 3-oxoacyl-[acyl-carrier-protein] reductase (n-C16:1), EC 1.1.1.100
   3-oxo-cis-palm-9-eoyl-[acyl-carrier protein] + H+ + NADPH → (R)-3-hydroxy-cis-palm-9-eoyl-[acyl-carrier protein] + NADP+  (cytosol)
   Genes: fabG-1 [Gmet_1694] or fabG-2 [Gmet_1601]

63. 3-hydroxyacyl-[acyl-carrier-protein] dehydratase (n-C16:1), EC 4.2.1.61
   (R)-3-hydroxy-cis-palm-9-eoyl-[acyl-carrier protein] → H2O + Trans-3-cis-9-palmitoleoyl-[acyl-carrier protein]  (cytosol)
   Genes: fabZ-2 [Gmet_2354] or fabZ-1 [Gmet_1697]

64. Enoyl-[acyl-carrier-protein] reductase (NADH) (n-C16:1), EC 1.3.1.9
   H+ + NADH + Trans-3-cis-9-palmitoleoyl-[acyl-carrier protein] → Cis-hexadec-9-enoyl-[acyl-carrier protein] (n-C16:1) + NAD+  (cytosol)
   Genes: fabI [Gmet_2558]

65. 3-oxoacyl-[acyl-carrier-protein] synthase (n-C18:1), EC 2.3.1.179
   H+ + Cis-hexadec-9-enoyl-[acyl-carrier protein] (n-C16:1) + Malonyl-[acyl-carrier protein] → 3-oxo-cis-vacc-11-enoyl-[acyl-carrier protein] + Acyl carrier protein + CO2  (cytosol)
   Genes: fabF-1 [Gmet_1695] or fabF-2 [Gmet_1603] or fabH-2 [Gmet_1599] or fabH-1 [Gmet_3272]

66. 3-oxoacyl-[acyl-carrier-protein] reductase (n-C18:1), EC 1.1.1.100
   3-oxo-cis-vacc-11-enoyl-[acyl-carrier protein] + H+ + NADPH → (R)-3-hydroxy-cis-vacc-11-enoyl-[acyl-carrier protein] + NADP+  (cytosol)
   Genes: fabG-1 [Gmet_1694] or fabG-2 [Gmet_1601]

67. 3-hydroxyacyl-[acyl-carrier-protein] dehydratase (n-C18:1), EC 4.2.1.61
   (R)-3-hydroxy-cis-vacc-11-enoyl-[acyl-carrier protein] → H2O + Trans-3-cis-11-vacceoyl-[acyl-carrier protein]  (cytosol)
   Genes: fabZ-2 [Gmet_2354] or fabZ-1 [Gmet_1697]

68. Enoyl-[acyl-carrier-protein] reductase (NADH) (n-C18:1), EC 1.3.1.9
   H+ + NADH + Trans-3-cis-11-vacceoyl-[acyl-carrier protein] → NAD+ + Cis-octadec-11-enoyl-[acyl-carrier protein] (n-C18:1)  (cytosol)
   Genes: fabI [Gmet_2558]

69. Enoyl-[acyl-carrier-protein] reductase (NADPH) (n-C18:1), EC 1.3.1.10
   H+ + NADPH + Trans-3-cis-11-vacceoyl-[acyl-carrier protein] → NADP+ + Cis-octadec-11-enoyl-[acyl-carrier protein] (n-C18:1)  (cytosol)
   Genes: fabI [Gmet_2558]

70. Acyl-[acyl-carrier-protein] synthetase  (n-C16:0), EC 6.2.1.20
   Acyl carrier protein + ATP + Hexadecanoate (n-C16:0) → AMP + Palmitoyl-ACP (n-C16:0ACP) + Diphosphate  (cytosol)
   Genes: Gmet_0086 or Gmet_1613

71. Fatty-acyl-ACP hydrolase, EC 3.1.2.14
   H2O + Palmitoyl-ACP (n-C16:0ACP) → Acyl carrier protein + H+ + Hexadecanoate (n-C16:0)  (cytosol)
   Genes: acpH [Gmet_2389]

72. Acyl-[acyl-carrier-protein] synthetase  (n-C16:1)
   Acyl carrier protein + ATP + Hexadecenoate (n-C16:1) → AMP + Cis-hexadec-9-enoyl-[acyl-carrier protein] (n-C16:1) + Diphosphate  (cytosol)
   Genes: Gmet_0086 or Gmet_1613

73. Fatty-acyl-ACP hydrolase, EC 3.1.2.14
   H2O + Cis-hexadec-9-enoyl-[acyl-carrier protein] (n-C16:1) → Acyl carrier protein + H+ + Hexadecenoate (n-C16:1)  (cytosol)
   Genes: acpH [Gmet_2389]

74. Acyl-[acyl-carrier-protein] synthetase  (n-C18:1)
   Acyl carrier protein + ATP + Octadecenoate (n-C18:1) → AMP + Cis-octadec-11-enoyl-[acyl-carrier protein] (n-C18:1) + Diphosphate  (cytosol)
   Genes: Gmet_0086 or Gmet_1613

75. Acyl-[acyl-carrier-protein] synthetase  (n-C18:0), EC 6.2.1.20
   Acyl carrier protein + ATP + Octadecanoate (n-C18:0) → AMP + Octadecanoyl-ACP (n-C18:0ACP) + Diphosphate  (cytosol)
   Genes: Gmet_1613 or Gmet_0086

76. Acyl-[acyl-carrier-protein] synthetase  (n-C12:0), EC 6.2.1.
   Acyl carrier protein + ATP + Dodecanoate (n-C12:0) → AMP + Dodecanoyl-ACP (n-C12:0ACP) + Diphosphate  (cytosol)
   Genes: Gmet_1613 or Gmet_0086

77. Fatty-acyl-ACP hydrolase, EC 3.1.2.21
   Dodecanoyl-ACP (n-C12:0ACP) + H2O → Acyl carrier protein + Dodecanoate (n-C12:0) + H+  (cytosol)
   Genes: acpH [Gmet_2389]

78. Acyl-[acyl-carrier-protein] synthetase  (n-C10:0), EC 6.2.1.20
   Acyl carrier protein + ATP + Decanoate (n-C10:0) → AMP + Decanoyl-ACP (n-C10:0ACP) + Diphosphate  (cytosol)
   Genes: Gmet_1613 or Gmet_0086

79. Fatty-acyl-ACP hydrolase, EC 3.1.2.21
   Decanoyl-ACP (n-C10:0ACP) + H2O → Acyl carrier protein + Decanoate (n-C10:0) + H+  (cytosol)
   Genes: acpH [Gmet_2389]

80. Acyl-[acyl-carrier-protein] synthetase  (n-C8:0), EC 6.2.1.
   Acyl carrier protein + ATP + Octanoate (n-C8:0) → AMP + Octanoyl-ACP (n-C8:0ACP) + Diphosphate  (cytosol)
   Genes: Gmet_1613 or Gmet_0086

81. 3-oxoacyl-[acyl-carrier-protein] synthase (n-C10:0), EC 2.3.1.86
   H+ + Malonyl-[acyl-carrier protein] + Octanoyl-ACP (n-C8:0ACP) → 3-Oxodecanoyl-[acyl-carrier protein] + Acyl carrier protein + CO2  (cytosol)
   Genes: fabF-1 [Gmet_1695] or fabF-2 [Gmet_1603] or fabH-2 [Gmet_1599] or fabH-1 [Gmet_3272]

82. 3-oxoacyl-[acyl-carrier-protein] reductase (n-C10:0), EC 2.3.1.86, 2.3.1.-, 2.3.1.85, 1.1.1.100
   3-Oxodecanoyl-[acyl-carrier protein] + H+ + NADPH ⇌ (R)-3-Hydroxydecanoyl-[acyl-carrier protein] + NADP+  (cytosol)
   Genes: fabG-1 [Gmet_1694] or fabG-2 [Gmet_1601]

83. Acetyl-CoA ACP transacylase, EC 2.3.1.180, 2.3.1.85, 2.3.1.86, 2.3.1.179, 2.3.1.-, 2.3.1.38, 2.3.1.41
   Acyl carrier protein + Acetyl-CoA ⇌ Acetyl-ACP + CoA  (cytosol)
   Genes: fabF-1 [Gmet_1695] or fabF-2 [Gmet_1603] or fabH-2 [Gmet_1599] or fabH-1 [Gmet_3272]

84. Beta-ketoacyl-ACP synthase, EC 2.3.1.180, 2.3.1.85, 2.3.1.86, 2.3.1.179, 2.3.1.-, 2.3.1.41
   Acetyl-ACP + H+ + Malonyl-[acyl-carrier protein] → Acyl carrier protein + Acetoacetyl-ACP + CO2  (cytosol)
   Genes: fabF-1 [Gmet_1695] or fabF-2 [Gmet_1603] or fabH-2 [Gmet_1599] or fabH-1 [Gmet_3272]

85. Malonyl-CoA-ACP transacylase, EC 2.3.1.85, 2.3.1.86, 2.3.1.0, 2.3.1.39, 2.3.1.-
   Acyl carrier protein + Malonyl CoA ⇌ CoA + Malonyl-[acyl-carrier protein]  (cytosol)
   Genes: fabD-2 [Gmet_1600] or fabD-1 [Gmet_1691]

86. 3-oxoacyl-[acyl-carrier-protein] synthase (n-C12:1), EC 2.3.1.41
   Cis-dec-3-enoyl-[acyl-carrier protein] (n-C10:1) + H+ + Malonyl-[acyl-carrier protein] → 3-oxo-cis-dodec-5-enoyl-[acyl-carrier protein] + Acyl carrier protein + CO2  (cytosol)
   Genes: fabF-1 [Gmet_1695] or fabF-2 [Gmet_1603] or fabH-2 [Gmet_1599] or fabH-1 [Gmet_3272]

87. 3-oxoacyl-[acyl-carrier-protein] reductase (n-C12:1), EC 1.1.1.100
   3-oxo-cis-dodec-5-enoyl-[acyl-carrier protein] + H+ + NADPH → (R)-3-hydroxy-cis-dodec-5-enoyl-[acyl-carrier protein] + NADP+  (cytosol)
   Genes: fabG-1 [Gmet_1694] or fabG-2 [Gmet_1601]

88. 3-hydroxyacyl-[acyl-carrier-protein] dehydratase (n-C12:1), EC 4.2.1.61
   (R)-3-hydroxy-cis-dodec-5-enoyl-[acyl-carrier protein] → H2O + Trans-3-cis-5-dodecenoyl-[acyl-carrier protein]  (cytosol)
   Genes: fabZ-2 [Gmet_2354] or fabZ-1 [Gmet_1697]

89. Enoyl-[acyl-carrier-protein] reductase (NADH) (n-C12:1), EC 1.3.1.9
   H+ + NADH + Trans-3-cis-5-dodecenoyl-[acyl-carrier protein] → Cis-dodec-5-enoyl-[acyl-carrier protein] (n-C12:1) + NAD+  (cytosol)
   Genes: fabI [Gmet_2558]

90. 3-oxoacyl-[acyl-carrier-protein] synthase (n-C14:1), EC 2.3.1.41
   Cis-dodec-5-enoyl-[acyl-carrier protein] (n-C12:1) + H+ + Malonyl-[acyl-carrier protein] → 3-oxo-cis-myristol-7-eoyl-[acyl-carrier protein] + Acyl carrier protein + CO2  (cytosol)
   Genes: fabF-1 [Gmet_1695] or fabF-2 [Gmet_1603] or fabH-2 [Gmet_1599] or fabH-1 [Gmet_3272]

91. 3-oxoacyl-[acyl-carrier-protein] reductase (n-C14:1), EC 1.1.1.100
   3-oxo-cis-myristol-7-eoyl-[acyl-carrier protein] + H+ + NADPH → (R)-3-hydroxy-cis-myristol-7-eoyl-[acyl-carrier protein] + NADP+  (cytosol)
   Genes: fabG-1 [Gmet_1694] or fabG-2 [Gmet_1601]

92. 3-hydroxyacyl-[acyl-carrier-protein] dehydratase (n-C14:1), EC 4.2.1.61
   (R)-3-hydroxy-cis-myristol-7-eoyl-[acyl-carrier protein] → H2O + Trans-3-cis-7-myristoleoyl-[acyl-carrier protein]  (cytosol)
   Genes: fabZ-2 [Gmet_2354] or fabZ-1 [Gmet_1697]

93. Enoyl-[acyl-carrier-protein] reductase (NADH) (n-C14:1), EC 1.3.1.9
   H+ + NADH + Trans-3-cis-7-myristoleoyl-[acyl-carrier protein] → NAD+ + Cis-tetradec-7-enoyl-[acyl-carrier protein] (n-C14:1)  (cytosol)
   Genes: fabI [Gmet_2558]

94. Fatty-acyl-ACP hydrolase, EC 3.1.2.14
   H2O + Cis-tetradec-7-enoyl-[acyl-carrier protein] (n-C14:1) → Acyl carrier protein + H+ + Tetradecenoate (n-C14:1)  (cytosol)
   Genes: acpH [Gmet_2389]

95. Enoyl-[acyl-carrier-protein] reductase (NADPH) (n-C14:1), EC 1.3.1.10
   H+ + NADPH + Trans-3-cis-7-myristoleoyl-[acyl-carrier protein] → NADP+ + Cis-tetradec-7-enoyl-[acyl-carrier protein] (n-C14:1)  (cytosol)
   Genes: fabI [Gmet_2558]

96. Enoyl-[acyl-carrier-protein] reductase (NADPH) (n-C12:1), EC 1.3.1.10
   H+ + NADPH + Trans-3-cis-5-dodecenoyl-[acyl-carrier protein] → Cis-dodec-5-enoyl-[acyl-carrier protein] (n-C12:1) + NADP+  (cytosol)
   Genes: fabI [Gmet_2558]

97. 3-oxoacyl-[acyl-carrier-protein] synthase (n-C6:0), EC 2.3.1.86
   Butyryl-ACP (n-C4:0ACP) + H+ + Malonyl-[acyl-carrier protein] → 3-Oxohexanoyl-[acyl-carrier protein] + Acyl carrier protein + CO2  (cytosol)
   Genes: fabF-1 [Gmet_1695] or fabF-2 [Gmet_1603] or fabH-2 [Gmet_1599] or fabH-1 [Gmet_3272]

98. 3-oxoacyl-[acyl-carrier-protein] reductase (n-C6:0), EC 2.3.1.86, 2.3.1.-, 2.3.1.85, 1.1.1.100
   3-Oxohexanoyl-[acyl-carrier protein] + H+ + NADPH ⇌ (R)-3-Hydroxyhexanoyl-[acyl-carrier protein] + NADP+  (cytosol)
   Genes: fabG-1 [Gmet_1694] or fabG-2 [Gmet_1601]

99. 3-hydroxyacyl-[acyl-carrier-protein] dehydratase (n-C6:0), EC 2.3.1.85, 4.2.1.58, 2.3.1.86, 4.2.1.59, 2.3.1.-
   (R)-3-Hydroxyhexanoyl-[acyl-carrier protein] → H2O + Trans-Hex-2-enoyl-[acyl-carrier protein]  (cytosol)
   Genes: fabZ-2 [Gmet_2354] or fabZ-1 [Gmet_1697]

100. Enoyl-[acyl-carrier-protein] reductase (NADH) (n-C6:0), EC 2.3.1.-
   H+ + NADH + Trans-Hex-2-enoyl-[acyl-carrier protein] → Hexanoyl-ACP (n-C6:0ACP) + NAD+  (cytosol)
   Genes: fabI [Gmet_2558]

101. 3-oxoacyl-[acyl-carrier-protein] synthase (n-C8:0), EC 2.3.1.86
   H+ + Hexanoyl-ACP (n-C6:0ACP) + Malonyl-[acyl-carrier protein] → 3-Oxooctanoyl-[acyl-carrier protein] + Acyl carrier protein + CO2  (cytosol)
   Genes: fabF-1 [Gmet_1695] or fabF-2 [Gmet_1603] or fabH-2 [Gmet_1599] or fabH-1 [Gmet_3272]

102. 3-oxoacyl-[acyl-carrier-protein] reductase (n-C8:0), EC 2.3.1.86, 2.3.1.-, 2.3.1.85, 1.1.1.100
   3-Oxooctanoyl-[acyl-carrier protein] + H+ + NADPH ⇌ (R)-3-Hydroxyoctanoyl-[acyl-carrier protein] + NADP+  (cytosol)
   Genes: fabG-1 [Gmet_1694] or fabG-2 [Gmet_1601]

103. 3-hydroxyacyl-[acyl-carrier-protein] dehydratase (n-C8:0), EC 2.3.1.85, 4.2.1.58, 2.3.1.86, 4.2.1.61, 4.2.1.59, 2.3.1.-
   (R)-3-Hydroxyoctanoyl-[acyl-carrier protein] → H2O + Trans-Oct-2-enoyl-[acyl-carrier protein]  (cytosol)
   Genes: fabZ-2 [Gmet_2354] or fabZ-1 [Gmet_1697]

104. Enoyl-[acyl-carrier-protein] reductase (NADH) (n-C8:0), EC 2.3.1.-
   H+ + NADH + Trans-Oct-2-enoyl-[acyl-carrier protein] → NAD+ + Octanoyl-ACP (n-C8:0ACP)  (cytosol)
   Genes: fabI [Gmet_2558]

105. Fatty-acyl-ACP hydrolase, EC 3.1.2.21
   H2O + Octanoyl-ACP (n-C8:0ACP) → Acyl carrier protein + H+ + Octanoate (n-C8:0)  (cytosol)
   Genes: acpH [Gmet_2389]

106. Enoyl-[acyl-carrier-protein] reductase (NADPH) (n-C8:0), EC 2.3.1.86
   H+ + NADPH + Trans-Oct-2-enoyl-[acyl-carrier protein] → NADP+ + Octanoyl-ACP (n-C8:0ACP)  (cytosol)
   Genes: fabI [Gmet_2558]

107. Enoyl-[acyl-carrier-protein] reductase (NADPH) (n-C6:0), EC 2.3.1.86
   H+ + NADPH + Trans-Hex-2-enoyl-[acyl-carrier protein] → Hexanoyl-ACP (n-C6:0ACP) + NADP+  (cytosol)
   Genes: fabI [Gmet_2558]

108. Beta-ketoacyl-ACP synthase (2), EC 2.3.1.180
   Acetyl-CoA + H+ + Malonyl-[acyl-carrier protein] → Acetoacetyl-ACP + CO2 + CoA  (cytosol)
   Genes: fabF-1 [Gmet_1695] or fabF-2 [Gmet_1603] or fabH-2 [Gmet_1599] or fabH-1 [Gmet_3272]

109. 3-oxoacyl-[acyl-carrier-protein] reductase (n-C4:0), EC 1.1.1.100
   Acetoacetyl-ACP + H+ + NADPH ⇌ (3R)-3-Hydroxyacyl-[acyl-carrier protein] + NADP+  (cytosol)
   Genes: fabG-1 [Gmet_1694] or fabG-2 [Gmet_1601]

110. 3-hydroxyacyl-[acyl-carrier-protein] dehydratase (n-C4:0), EC 4.2.1.58
   (3R)-3-Hydroxyacyl-[acyl-carrier protein] → But-2-enoyl-[acyl-carrier protein] + H2O  (cytosol)
   Genes: fabZ-2 [Gmet_2354] or fabZ-1 [Gmet_1697]

111. Enoyl-[acyl-carrier-protein] reductase (NADH) (n-C4:0), EC 2.3.1.-
   But-2-enoyl-[acyl-carrier protein] + H+ + NADH → Butyryl-ACP (n-C4:0ACP) + NAD+  (cytosol)
   Genes: fabI [Gmet_2558]

112. Enoyl-[acyl-carrier-protein] reductase (NADPH) (n-C4:0), EC 2.3.1.86
   But-2-enoyl-[acyl-carrier protein] + H+ + NADPH → Butyryl-ACP (n-C4:0ACP) + NADP+  (cytosol)
   Genes: fabI [Gmet_2558]

113. Malonyl-ACP decarboxylase, EC 4.1.1.87
   H+ + Malonyl-[acyl-carrier protein] → Acetyl-ACP + CO2  (cytosol)
   Genes: fabF-1 [Gmet_1695] or fabF-2 [Gmet_1603] or fabH-2 [Gmet_1599] or fabH-1 [Gmet_3272]

114. Enoyl-[acyl-carrier-protein] reductase (NADPH) (n-C16:1), EC 1.3.1.10
   H+ + NADPH + Trans-3-cis-9-palmitoleoyl-[acyl-carrier protein] → Cis-hexadec-9-enoyl-[acyl-carrier protein] (n-C16:1) + NADP+  (cytosol)
   Genes: fabI [Gmet_2558]

115. Enoyl-[acyl-carrier-protein] reductase (NADPH) (n-C16:0), EC 1.3.1.10
   H+ + NADPH + Trans-Hexadec-2-enoyl-[acyl-carrier protein] → NADP+ + Palmitoyl-ACP (n-C16:0ACP)  (cytosol)
   Genes: fabI [Gmet_2558]

116. Enoyl-[acyl-carrier-protein] reductase (NADPH) (n-C14:0), EC 2.3.1.86
   H+ + NADPH + Trans-Tetradec-2-enoyl-[acyl-carrier protein] → Myristoyl-ACP (n-C14:0ACP) + NADP+  (cytosol)
   Genes: fabI [Gmet_2558]

117. Enoyl-[acyl-carrier-protein] reductase (NADPH) (n-C12:0), EC 2.3.1.86
   H+ + NADPH + Trans-Dodec-2-enoyl-[acyl-carrier protein] → Dodecanoyl-ACP (n-C12:0ACP) + NADP+  (cytosol)
   Genes: fabI [Gmet_2558]

118. Enoyl-[acyl-carrier-protein] reductase (NADPH) (n-C10:0), EC 2.3.1.86
   H+ + NADPH + Trans-Dec-2-enoyl-[acyl-carrier protein] → Decanoyl-ACP (n-C10:0ACP) + NADP+  (cytosol)
   Genes: fabI [Gmet_2558]

119. Trans-2-decenoyl-ACP isomerase
   Trans-Dec-2-enoyl-[acyl-carrier protein] ⇌ Cis-dec-3-enoyl-[acyl-carrier protein] (n-C10:1)  (cytosol)
   Genes: fabZ-2 [Gmet_2354] or fabZ-1 [Gmet_1697]